Enzyme: (methylthio)acryloyl-CoA hydratase
EC 4.2.1.155
Class: Lyases > Carbon-oxygen lyases > Hydro-lyases
Systematic name: 3-(methylsulfanyl)prop-2-enoyl-CoA hydro-lyase (acetaldehyde-forming)
Also called: DmdD

[Reaction]
  3-(methylsulfanyl)acryloyl-CoA + 2 H2O = acetaldehyde + methanethiol + CoA + CO2 (overall reaction)
  (1a) 3-(methylsulfanyl)acryloyl-CoA + H2O = 3-hydroxy-3-(methylsulfanyl)propanoyl-CoA
  (1b) 3-hydroxy-3-(methylsulfanyl)propanoyl-CoA = 3-oxopropanoyl-CoA + methanethiol
  (1c) 3-oxopropanoyl-CoA + H2O = 3-oxopropanoate + CoA
  (1d) 3-oxopropanoate = acetaldehyde + CO2

[Reactions in KEGG]
  3-(Methylthio)acryloyl-CoA + 2 H2O <=> Acetaldehyde + Methanethiol + CoA + CO2 (R10936)
  3-(Methylthio)acryloyl-CoA + H2O <=> 3-Hydroxy-3-(methylthio)propanoyl-CoA (R10945)
  3-Hydroxy-3-(methylthio)propanoyl-CoA <=> 3-Oxopropionyl-CoA + Methanethiol (R10946)
  3-Oxopropionyl-CoA + H2O <=> 3-Oxopropanoate + CoA (R10947)
  3-Oxopropanoate <=> Acetaldehyde + CO2 (R06973)

[Substrates]
  3-(methylsulfanyl)acryloyl-CoA; H2O; 3-hydroxy-3-(methylsulfanyl)propanoyl-CoA; 3-oxopropanoyl-CoA; 3-oxopropanoate

[Products]
  acetaldehyde; methanethiol; CoA; CO2; 3-hydroxy-3-(methylsulfanyl)propanoyl-CoA; 3-oxopropanoyl-CoA; 3-oxopropanoate

[Pathways]
  Sulfur metabolism (map00920)
  Metabolic pathways (map01100)
  Microbial metabolism in diverse environments (map01120)

[Comment]
  The enzyme is involved in the degradation of 3-(dimethylsulfonio)propanoate, an osmolyte produced by marine phytoplankton. Isolated from the bacterium Ruegeria pomeroyi.

[Orthologs]
  (methylthio)acryloyl-CoA hydratase (dmdD, K20036)

[History]
  EC 4.2.1.155 created 2015

[References]
  Tan D et al. Crystal structure of DmdD, a crotonase superfamily enzyme that catalyzes the hydration and hydrolysis of methylthioacryloyl-CoA. PLoS One 8:e63870 (2013) PMID:23704947
